SSPN (Homo sapiens): relations recorded in Comparative Toxicogenomics Database
Pathway Commons computed the links between genes from records about chemicals. Many just mean that two genes share a chemical or a treatment in the cited papers.

SSPN has its expression controlled by INS [PMID 28628672]; NOG [PMID 27188386].
SSPN is affected by 17beta-estradiol [PMID 20660070]; 2-palmitoylglycerol [PMID 37199045]; 3-isobutyl-1-methyl-7H-xanthine [PMID 28628672]; 4,4'-sulfonyldiphenol [PMID 28628672]; all-trans-retinoic acid [PMID 21934132]; aristolochic acid A [PMID 33212167]; belinostat [PMID 27188386]; benzo[a]pyrene [PMID 27901495]; bisphenol A [PMID 28628672]; bisphenol F [PMID 28628672]; cadmium dichloride [PMID 12634122]; calcitriol [PMID 26485663]; carbamazepine [PMID 25979313]; dexamethasone [PMID 28628672]; dichromium trioxide [PMID 12634122]; disodium selenite [PMID 18175754]; dorsomorphin [PMID 27188386]; fonofos [PMID 22847954]; hydralazine [PMID 17183730]; indometacin [PMID 28628672]; lead diacetate [PMID 12634122]; lead(0) [PMID 19921347]; nickel atom [PMID 24768652, 25583101]; parathion [PMID 22847954]; phenylmercury acetate [PMID 26272509, 27188386].
SSPN is affected by progesterone [PMID 20660070]; sodium arsenite [PMID 12634122, 28595984, 34032870]; sunitinib [PMID 31533062]; terbufos [PMID 22847954]; testosterone enanthate [PMID 17440010]; trichostatin A [PMID 24935251]; valproic acid [PMID 17183730, 23179753, 24935251, 25192806, 25979313].